MNXR162091: Phospholipid: diacylglycerol acyltransferase (16:0/16:0/16:0)

Reaction: Phosphatidylethanolamine(14:0/16:0) + 1,2-dihexadecanoyl-sn-glycerol = Triacylglycerol (16:0/16:0/16:0) + 1-tetradecanoyl-sn-glycero-3-phosphoethanolamine
Not balanced or not checked.
Compounds:
- Phosphatidylethanolamine(14:0/16:0) (MNXM1093835; biggM:pe140160)
- 1,2-dihexadecanoyl-sn-glycerol (MNXM3132; chebi:82929), C35H68O5, charge 0, SMILES CCCCCCCCCCCCCCCC(=O)OC[C@H](CO)OC(=O)CCCCCCCCCCCCCCC
- Triacylglycerol (16:0/16:0/16:0) (MNXM1094173; biggM:tag160160160)
- 1-tetradecanoyl-sn-glycero-3-phosphoethanolamine (MNXM1369092; chebi:84299), C19H40NO7P, charge 0, SMILES CCCCCCCCCCCCCC(=O)OC[C@@H](O)COP(=O)([O-])OCC[NH3+]

The same reaction in each source database:
- BiGG PLDAGAT_PALM_PALM_PALM_PE_9_c (Phospholipid: diacylglycerol acyltransferase (16:0/16:0/16:0)): 1-Acyl-sn-glycero-3-phosphoethanolamine (n-C14:0) + Triacylglycerol (16:0/16:0/16:0) = 1,2-Diacyl-sn-glycerol (dihexadecanoyl, n-C16:0) + Phosphatidylethanolamine(14:0/16:0)
